TCP1 mutation
KEGG variant 6950v1, Homo sapiens
Type: Loss of function
Gene: TCP1  t-complex 1

Variations
* mutations; OmimVar: 186980

Networks
* Telomere length regulation (nt06510)

Diseases
* Brain malformations and seizures by impaired function of TRiC (H02843)

References
* Kraft F et al. Brain malformations and seizures by impaired chaperonin function of TRiC. Science 386:516-525 (2024) doi:10.1126/science.adp8721
